Pathway: phospholipid metabolism
Organism: Salmonella gallinarum (strain 287/91 / NCTC 13346)

Class: Lipid metabolism

Member: Glycerol-3-phosphate acyltransferase, gene plsY (SG3103), UniProt B5REG5, EC 2.3.1.15, 2.3.1.n5
  sn-glycerol 3-phosphate + an acyl-CoA = a 1-acyl-sn-glycero-3-phosphate + CoA [RHEA:15325]
  a fatty acyl-[ACP] + sn-glycerol 3-phosphate = a 1-acyl-sn-glycero-3-phosphate + holo-[ACP] [RHEA:42300]
  Location: Cell inner membrane; Multi-pass membrane protein
  Function: Catalyzes the transfer of an acyl group from acyl-ACP to glycerol-3-phosphate (G3P) to form lysophosphatidic acid (LPA). This enzyme can also utilize acyl-CoA as fatty acyl donor, but not acyl-PO(4).
  Evidence for the pathway: by sequence model
